L-tryptophan biosynthesis in Helicobacter pylori (strain HPAG1)

Class: Amino-acid biosynthesis

Sub-pathway: L-tryptophan from chorismate
Step 2 of 5: Anthranilate phosphoribosyltransferase, gene trpD (HPAG1_1232), UniProt Q1CRX3, EC 2.4.2.18
  N-(5-phospho-beta-D-ribosyl)anthranilate + diphosphate = 5-phospho-alpha-D-ribose 1-diphosphate + anthranilate [RHEA:11768]
  Cofactors: Mg(2+)
  Evidence for the pathway: by sequence model
Step 5 of 5: Tryptophan synthase alpha chain, gene trpA (HPAG1_1235), UniProt Q1CRX0, EC 4.2.1.20
  (1S,2R)-1-C-(indol-3-yl)glycerol 3-phosphate + L-serine = D-glyceraldehyde 3-phosphate + L-tryptophan + H2O [RHEA:10532]
  Evidence for the pathway: by sequence model
